ARHGEF35 (Homo sapiens): relations recorded in Comparative Toxicogenomics Database

ARHGEF35 is affected by benzo[a]pyrene [PMID 27901495]; caffeine [PMID 35688186]; silicon dioxide [PMID 25895662, 34973136]; zoledronic acid [PMID 28871336].